Data on one enzyme class from the literature (BRENDA)

Natural substrates and products:
- ATP + H2O + D-methionine-[methionine-binding protein][side 1] -> ADP + phosphate + D-methionine[side 2] + [methionine-binding protein][side 1]; Escherichia coli [Zhang 2003, Nguyen 2015, Gal 2002, Merlin 2002, Yang 2015a, Yang 2015b, Nguyen 2018, Kadaba 2008]
- ATP + H2O + L-methionine-[methionine-binding protein][side 1] -> ADP + phosphate + L-methionine[side 2] + [methionine-binding protein][side 1]; Escherichia coli [Zhang 2003, Nguyen 2015, Gal 2002, Merlin 2002, Yang 2015a, Yang 2015b, Nguyen 2018, Kadaba 2008]

Substrates and products:
- ATP + H2O + alpha-methyl methionine-[methionine-binding protein][side 1] -> ADP + phosphate + alpha-methyl methionine[side 2] + [methionine-binding protein][side 1]; Escherichia coli [Gal 2002]
- ATP + H2O + D-methionine-[methionine-binding protein][side 1] -> ADP + phosphate + D-methionine[side 2] + [methionine-binding protein][side 1]; Escherichia coli [Gal 2002]
- ATP + H2O + D-selenomethionine-[methionine-binding protein][side 1] -> ADP + phosphate + D-selenomethionine[side 2] + [methionine-binding protein][side 1]; Escherichia coli [Nguyen 2018]
- ATP + H2O + L-methionine-[methionine-binding protein][side 1] -> ADP + phosphate + L-methionine[side 2] + [methionine-binding protein][side 1]; Escherichia coli [Gal 2002]
- ATP + H2O + L-selenomethionine-[methionine-binding protein][side 1] -> ADP + phosphate + L-selenomethionine[side 2] + [methionine-binding protein][side 1]; Escherichia coli [Kadaba 2008]

Metals and ions:
- Mg2+ (required); Escherichia coli [Yang 2015a]
- Mg2+ (required for activity); Escherichia coli [Nguyen 2015]

Activators (+):
- D-alanine (106% activity at 50 mM with D-methionine as substrate); Escherichia coli [Zhang 2003]
- D-serine (118% activity at 50 mM with D-methionine as substrate); Escherichia coli [Zhang 2003]
- D-threonine (115% activity at 50 mM with D-methionine as substrate); Escherichia coli [Zhang 2003]
- L-serine (121% activity at 5 mM with L-methionine as substrate, 114% activity at 50 mM with D-methionine as substrate); Escherichia coli [Zhang 2003]
- L-threonine (120% activity at 50 mM with D-methionine as substrate); Escherichia coli [Zhang 2003]

Inhibitors (-):
- ADP (competitive inhibitor); Escherichia coli [Yang 2015a]
- D-alanine (94% residual activity at 5 mM with L-methionine as substrate); Escherichia coli [Zhang 2003]
- D-leucine (98% residual activity at 5 mM with L-methionine as substrate, 90% residual activity at 50 mM with D-methionine as substrate); Escherichia coli [Zhang 2003]
- D-methionine (92% residual activity at 5 mM with L-methionine as substrate, 23% residual activity at 50 mM with D-methionine as substrate); Escherichia coli [Zhang 2003]
- D-serine (86% residual activity at 5 mM with L-methionine as substrate); Escherichia coli [Zhang 2003]
- D-threonine (94% residual activity at 5 mM with L-methionine as substrate); Escherichia coli [Zhang 2003]
- L-alanine (91% residual activity at 5 mM with L-methionine as substrate, 95% residual activity at 50 mM with D-methionine as substrate); Escherichia coli [Zhang 2003]
- L-leucine (84% residual activity at 5 mM with L-methionine as substrate, 94% residual activity at 50 mM with D-methionine as substrate); Escherichia coli [Zhang 2003]
- L-methionine (7% residual activity at 5 mM with L-methionine as substrate, 12% residual activity at 50 mM with D-methionine as substrate); Escherichia coli [Zhang 2003]
- L-methionine (inhibits the ATPase activity of the enzyme); Escherichia coli [Kadaba 2008]
- L-methionine (noncompetitive inhibitor of enzyme ATPase activity. The uptake of external methionine is repressed by the level of the internal L-methionine pool (transinhibition)); Escherichia coli [Yang 2015a]
- L-threonine (89% residual activity at 5 mM with L-methionine as substrate); Escherichia coli [Zhang 2003]
- L-valine (77% residual activity at 5 mM with L-methionine as substrate, 81% residual activity at 50 mM with D-methionine as substrate); Escherichia coli [Zhang 2003]
- N-formyl-L-methionine (39% residual activity at 5 mM with L-methionine as substrate, 25% residual activity at 50 mM with D-methionine as substrate); Escherichia coli [Zhang 2003]

Ki:
- 0.041 mM for ADP (at pH 7.5 and 33°C); Escherichia coli [Yang 2015a]
- 0.041 mM for L-methionine (at pH 7.5 and 33°C); Escherichia coli [Yang 2015a]

KM:
- 0.0014 mM for D-selenomethionine-[methionine-binding protein][side 1] (mutant enzyme N295A/M163A, at pH 6.5 and 37°C); Escherichia coli [Nguyen 2018]
- 0.0017 mM for D-selenomethionine-[methionine-binding protein][side 1] (mutant enzyme N295A, at pH 6.5 and 37°C); Escherichia coli [Nguyen 2018]
- 0.0018 mM for D-selenomethionine-[methionine-binding protein][side 1] (wild type enzyme, at pH 6.5 and 37°C); Escherichia coli [Nguyen 2018]
- 0.0041 mM for D-selenomethionine-[methionine-binding protein][side 1] (mutant enzyme N229A/Y160A, at pH 6.5 and 37°C); Escherichia coli [Nguyen 2018]
- 0.0048 mM for D-selenomethionine-[methionine-binding protein][side 1] (mutant enzyme N295A/N229A, at pH 6.5 and 37°C); Escherichia coli [Nguyen 2018]
- 0.0074 mM for D-selenomethionine-[methionine-binding protein][side 1] (mutant enzyme N229A, at pH 6.5 and 37°C); Escherichia coli [Nguyen 2018]
- 0.33 mM for ATP (at pH 7.5 and 33°C); Escherichia coli [Yang 2015a]

Function:
- metabolism (the enzyme regulates intracellular methionine concentrations); Escherichia coli [Yang 2015a]

Expression:
- down-regulated (MetJ is the pleiotropic methionine repressor protein that negatively control expression of the operon encoding the ABC-type methionine uptake system); Escherichia coli [Zhang 2003]
- enzyme expression decreased about 3fold upon the addition of L-methionine to the medium and about 2fold when the metJ gene is present in multicopy. When both L-methionine is added and metJ is present in multicopy, the enzyme expression decreases about 12fold (down-regulated); Escherichia coli [Gal 2002]

Localisation:
- membrane; Escherichia coli [Merlin 2002, Yang 2015a, Nguyen 2018]

Variants:
- E166Q (ATPase-deficient mutant); Escherichia coli [Nguyen 2015]
- E166Q (inactive); Escherichia coli [Kadaba 2008]
- N229A (the substrate-binding deficient variant of the cognate binding protein MetQ supports high transport activity toward D-selenomethionine); Escherichia coli [Nguyen 2018]
- N229A (the variant of the binding protein MetQ disrupts methionine binding); Escherichia coli [Nguyen 2015]
- N295A (the mutation results in a higher maximal uptake rate with no change in Km value compared to the wild type enzyme); Escherichia coli [Nguyen 2018]
- N295A/F103A (inactive); Escherichia coli [Nguyen 2018]
- N295A/M163A (the mutations result in a lower maximal uptake rate with decreased Km value compared to the wild type enzyme); Escherichia coli [Nguyen 2018]
- N295A/N229A (the mutations result in a higher maximal uptake rate with increased Km value compared to the wild type enzyme); Escherichia coli [Nguyen 2018]
- N295A/Y160A (inactive); Escherichia coli [Nguyen 2018]
- N295A/Y160A (the mutations result in a higher maximal uptake rate with increased Km value compared to the wild type enzyme); Escherichia coli [Nguyen 2018]

Crystal structure:
- ATPgammaS-bound MetNIQ complex in the outwardfacing conformation with the N229A apo MetQ variant, hanging drop vapor diffusion method, using 0.1 M Mes, pH 6.0, and 22% (w/v) PEG 400; Escherichia coli [Nguyen 2018]
- hanging drop vapor diffusion method, using 28-32% (w/v) PEG 400, 0.05 M Li2SO4, 0.2 M (NH4)2HPO4, 0.05-0.15 M (NH2)2SO4, and 0.1 M sodium citrate pH 4.2-4.5; Escherichia coli [Kadaba 2008]

Cloning:
- expressed in Escherichia coli BL21(DE3) cells; Escherichia coli [Nguyen 2015]
- expressed in Escherichia coli BL21-Gold (DE3) cells; Escherichia coli [Nguyen 2018]
- expressed in Escherichia coli BL21-Gold (lambdaDE3) cells; Escherichia coli [Yang 2015a]
- expressed in Escherichia coli BL21-Gold (lambdaDE3)cells; Escherichia coli [Kadaba 2008]
- expressed in Escherichia coli JM109 cells Escherichia coli; Escherichia coli [Gal 2002]

Purification:
- HisTrap column chromatography and Superdex S200 gel filtration; Escherichia coli [Yang 2015a]
- Ni-Sepharose column chromatography; Escherichia coli [Kadaba 2008]
- Ni-Sepharose column chromatography and gel filtration; Escherichia coli [Nguyen 2018]

Enzyme: EC 7.4.2.11: ABC-type methionine transporter.
Protein:
- Escherichia coli [Zhang 2003, Nguyen 2015, Gal 2002, Merlin 2002, Yang 2015a]
- metN (P30750), metI (P31547) (metN ATPase and metI permease components); Escherichia coli [Yang 2015b]
- metN (P30750), metI (P31547) (metN subunit and metI subunit); Escherichia coli [Nguyen 2018]
- metN (P30750), metI (P31547) (subunits metN and metI); Escherichia coli [Kadaba 2008]
Names used:
- D-methionine transporter; Escherichia coli [Gal 2002]
- metD; Escherichia coli [Zhang 2003]
- metD (MetD is an ABC transporter with Abc the ATPase, YaeE the permease, and YaeC the likely substrate binding protein); Escherichia coli [Merlin 2002]
- metD locus name; Escherichia coli [Gal 2002]
- methionine ABC transporter; Escherichia coli [Yang 2015b, Kadaba 2008]
- methionine ATP binding cassette transporter; Escherichia coli [Yang 2015a, Nguyen 2018]
- methionine importer; Escherichia coli [Nguyen 2015, Yang 2015a]
- methionine uptake transporter; Escherichia coli [Zhang 2003, Kadaba 2008]
- metI (transmembrane subunit); Escherichia coli [Kadaba 2008]
- metN; Escherichia coli [Merlin 2002]
- metN (ATPase subunit); Escherichia coli [Kadaba 2008]
- MetNI; Escherichia coli [Nguyen 2015, Yang 2015a, Yang 2015b, Nguyen 2018, Kadaba 2008]
- metNIQ; Escherichia coli [Gal 2002]
- MetNIQ ABC transporter; Escherichia coli [Nguyen 2015]
- MuT; Escherichia coli [Zhang 2003]

References:
[Zhang 2003] Zhang, Z.; Feige, J.N.; Chang, A.B.; Anderson, I.J.; Brodianski, V.M.; Vitreschak, A.G.; Gelfand, M.S.; Saier, M.H. A transporter of Escherichia coli specific for L- and D-methionine is the prototype for a new family within the ABC superfamily (2003), Arch. Microbiol., 180, 88-100 .
[Nguyen 2015] Nguyen, P.T.; Li, Q.W.; Kadaba, N.S.; Lai, J.Y.; Yang, J.G.; Rees, D.C. The contribution of methionine to the stability of the Escherichia coli MetNIQ ABC transporter-substrate binding protein complex (2015), Biol. Chem., 396, 1127-1134 .
[Gal 2002] Gal, J.; Szvetnik, A.; Schnell, R.; Kalman, M. The metD D-methionine transporter locus of Escherichia coli is an ABC transporter gene cluster (2002), J. Bacteriol., 184, 4930-4932 .
[Merlin 2002] Merlin, C.; Gardiner, G.; Durand, S.; Masters, M. The Escherichia coli metD locus encodes an ABC transporter which includes Abc (MetN), YaeE (MetI), and YaeC (MetQ) (2002), J. Bacteriol., 184, 5513-5517 .
[Yang 2015a] Yang, J.G.; Rees, D.C. The allosteric regulatory mechanism of the Escherichia coli MetNI methionine ATP binding cassette (ABC) transporter (2015), J. Biol. Chem., 290, 9135-9140 .
[Yang 2015b] Yang, Z.; Niu, X.; Zhang, H.; Wang, S.; Zhao, X.; Huang, X. Conformational changes in MetNI Steered molecular dynamic studies of the methionine ABC transporter with and without substrates (2015), Mol. Simul., 41, 613-621 .
[Nguyen 2018] Nguyen, P.T.; Lai, J.Y.; Lee, A.T.; Kaiser, J.T.; Rees, D.C. Noncanonical role for the binding protein in substrate uptake by the MetNI methionine ATP binding cassette (ABC) transporter (2018), Proc. Natl. Acad. Sci. USA, 115, 10596-10604 .
[Kadaba 2008] Kadaba, N.; Kaiser, J.; Johnson, E.; Lee, A.; Rees, D. The high-affinity E. coli methionine ABC transporter Structure and allosteric regulation (2008), Science, 321, 250-253 .